Regulon: MetR regulon
Organism: Pseudoalteromonas haloplanktis TAC125
Source: RegPrecise 3
Regulator type: Transcription factor
Size: 6 genes in 4 operons
Method: comparative genomics reconstruction; positions are relative to the first gene's start codon
Biological process: Methionine biosynthesis
Effector: Homocysteine
Regulator family: LysR
Regulator locus tag: PSHAa1181
Regulog: MetR - Alteromonadales

Regulated operons:
Operon metF-II
  Site: ATTGAAAAACTTTCATT at -91 (score 4.8)
  metF-II (PSHAa0642): 5,10-methylenetetrahydrofolate reductase, non-orthologous isozyme (EC 1.5.1.20)
Operon metR
  Site: CATGAGAATTTTTAAAG at -17 (score 4.9)
  metR (PSHAa1181): Homocysteine-responsive transcriptional regulator of methionine metabolism, LysR family
Operon metA-metH2-metH
  Site: GATGAAAAAAATTCATT at -108 (score 4.9)
  metA (PSHAa2224): Homoserine O-succinyltransferase (EC 2.3.1.46)
  metH2 (PSHAa2223): 5-methyltetrahydrofolate--homocysteine methyltransferase (EC 2.1.1.13)
  metH (PSHAa2222): 5-methyltetrahydrofolate--homocysteine methyltransferase (EC 2.1.1.13)
Operon glyA
  Site: TGTGAAATAAATTCAAT at -120 (score 4.8)
  glyA (PSHAa2376): Serine hydroxymethyltransferase (EC 2.1.2.1)
